RPS6KA2 (Homo sapiens): relations recorded in PhosphoSitePlus

RPS6KA2 controls phosphorylation of ATXN1 [PMID 12741986, 12757707, 15757972, 15824120, 17540008, 20037628 and 18 more]; BUD13 [PMID 16674116, 16964243, 17081983, 18452278, 18669648, 19651622 and 37 more]; CREB1 [PMID 2052361, 2573431, 7551568, 7608156, 7798217, 7876182 and 131 more].